MNXR138202: reaction in the MetaNetX namespace

Reaction: Ferrocytochrome C (MNXM1108006) = E (MNXM148231) + Ferricytochrome c (MNXM731954)
Not balanced or not checked.

The same reaction in each source database:
- BiGG CytOxe: E   m + Ferricytochrome c = Ferrocytochrome C
